Pathway: polypeptide chain elongation
Organism: Symbiobacterium thermophilum (strain DSM 24528 / JCM 14929 / IAM 14863 / T)

Class: Protein biosynthesis

Member: Elongation factor P, gene efp (STH1864), UniProt Q67N94
  Location: Cytoplasm
  Function: Involved in peptide bond synthesis. Stimulates efficient translation and peptide-bond synthesis on native or reconstituted 70S ribosomes in vitro. Probably functions indirectly by altering the affinity of the ribosome for aminoacyl-tRNA, thus increasing their reactivity as acceptors for peptidyl transferase.
  Evidence for the pathway: by sequence model
